Regulation of Hippo signaling by Jun kinase signaling during compensatory cell proliferation and regeneration, and in neoplastic tumors
Regulation of Hippo signaling by Jun kinase signaling during compensatory cell proliferation and regeneration, and in neoplastic tumors. Gongping Sun, et al. Dev Biol. ;350(1):139-151. PMC3038240, F8

Jnk, a stress activated protein kinase, is activated by diverse stimuli, including caspase activation, ligands for Jnk signaling pathways (Egr), cellular stresses (reactive oxygen species, infection, cytoskeletal changes), and loss of apical-basal polarity (; ). Jnk activates apoptosis, but also cell proliferation. Activation of proliferation is mediated through Hippo signaling. The ultimate target of Jnk signaling within the Hippo pathway is not known, it could act upstream of Wts and Hpo, but might act in parallel to them (dashed lines and question mark). Yki both promotes cell proliferation and inhibits apoptosis through transcriptional regulation of downstream target genes.
